Pathway: aerobactin biosynthesis
Organism: Escherichia coli

Class: Siderophore biosynthesis

Member: N(2)-citryl-N(6)-acetyl-N(6)-hydroxylysine synthase, gene iucA, UniProt Q47316, EC 6.3.2.38
  N(6)-acetyl-N(6)-hydroxy-L-lysine + citrate + ATP = N(2)-citryl-N(6)-acetyl-N(6)-hydroxy-L-lysine + AMP + diphosphate + H(+) [RHEA:32163]
  Function: Catalyzes the attachment of a first N-acetyl-N-hydroxylysine to a carboxylic group of citric acid to yield N-citryl-N-acetyl-N-hydroxylysine. Involved in the biosynthesis of the siderophore aerobactin which is a chelator that mediates the high-affinity iron transport systems induced under iron-stressed conditions.
Member: N(6)-hydroxylysine O-acetyltransferase, gene iucB, UniProt Q47317, EC 2.3.1.102
  N(6)-hydroxy-L-lysine + acetyl-CoA = N(6)-acetyl-N(6)-hydroxy-L-lysine + CoA [RHEA:22388] PMID:3521734
  Location: Cytoplasm. Cell membrane
Member: Aerobactin synthase, gene iucC, UniProt Q47318, EC 6.3.2.39
  N(2)-citryl-N(6)-acetyl-N(6)-hydroxy-L-lysine + N(6)-acetyl-N(6)-hydroxy-L-lysine + ATP = aerobactin + AMP + diphosphate + H(+) [RHEA:32167]
Member: L-lysine N6-monooxygenase, gene iucD, UniProt P11295, EC 1.14.13.59
  L-lysine + NADPH + O2 => N(6)-hydroxy-L-lysine + NADP(+) + H2O [RHEA:23228] PMID:2935523
  Cofactors: FAD
  Location: Cytoplasm. Cell membrane
  Evidence for the pathway: curator inference (PMID:2935523)
